# GPCR;Secretin
Organism: Homo sapiens
Source: Almen2009, classes

Members (9):
1. CRHR2, GHRHR, GIPR, GLP1R, GLP2R, GPR157, SCTR, VIPR1, VIPR2